Reaction: NADH + Unknown = L-xylose + NAD(+)
Not balanced or not checked.

The same reaction in each source database:
- SABIO-RK: NAD+ + L-Xylose = Unknown + NADH + H+

Names: D-arabinose 1-dehydrogenase (NAD(+))
EC numbers: 1.1.1.116 (D-arabinose 1-dehydrogenase (NAD(+)))
Source identifiers: SABIO-RK 12686
MetaNetX MNXR131445
